# MORC2
Organism: Homo sapiens

Complexes listed under this subunit:
MORC2 x2 [PDB; PDB:9cdf, PDB:9cdh, PDB:9cdi, PDB:5ofa, PDB:9cdg, PDB:5ofb, PDB:9cdj, PDB:5of9]